7-epi-alpha-selinene synthase
Rhea reaction RHEA:30383

Enzyme classification: EC 4.2.3.86, 7-epi-alpha-selinene synthase
Equation: (2E,6E)-farnesyl diphosphate = (-)-7-epi-alpha-selinene + diphosphate
Left side:
- (2E,6E)-farnesyl diphosphate [2-trans,6-trans-farnesyl diphosphate(3−)]: CHEBI:175763; formula C15H25O7P2, charge -3; SMILES CC(C)=CCC/C(C)=C/CC/C(C)=C/COP(=O)([O-])OP(=O)([O-])[O-]
Right side:
- (-)-7-epi-alpha-selinene [(−)-7-epi-α-selinene]: CHEBI:62224; formula C15H24, charge 0; SMILES C=C(C)[C@H]1CC[C@@]2(C)CCC=C(C)[C@@H]2C1
- diphosphate [diphosphate(3−)]: CHEBI:33019; formula HO7P2, charge -3; SMILES O=P([O-])([O-])OP(=O)([O-])O
Reaction SMILES (left to right): CC(C)=CCC/C(C)=C/CC/C(C)=C/COP(=O)([O-])OP(=O)([O-])[O-]>>[H][C@@]12C[C@@H](C(=C)C)CC[C@@]1(C)CCC=C2C.O=P([O-])([O-])OP(=O)([O-])O
Status: approved, chemically balanced.
Gene Ontology function: GO:0102906 7-epi-alpha-selinene synthase activity
Cross-references: MetaCyc RXN-8609; KEGG R09886

Enzymes curated in Swiss-Prot (2 proteins, 2 organisms):
- Dictyostelium purpureum (Slime mold): TPS12, Terpene synthase 12 (A0A385AJM6; physiological direction left-to-right; experimental; PMID:30254228)
- Vitis vinifera (Grape): ValCS, Valencene synthase (Q6Q3H2; experimental; PMID:15464152, PMID:19359488)

Literature: PMID:15464152, PMID:19359488
